Candidate Homo sapiens genes, from OCR of the figure and alias matching: MICE, AHR, IL1B, IL6

Caption: SH alleviates DSS‐induced colitis via the “SH‐gut microbiota‐5HIAA‐AhR axis.” SH enriches the gut microbiota especially Alistipes onderdonkii and promotes the generation of gut‐microbiota‐derived metabolites 5HIAA to activate AhR pathway, thus alleviating inflammation and enhancing the intestinal mucus barrier in DSS‐induced colitis mice. 5HIAA, 5‐hydroxyindole‐3‐acetic acid; AhRs, aryl hydrocarbon receptors; DSS, dextran sodium sulfate; IL, Interleukin; SH, Sanghuangporus; TNF‐α, tumor necrosis factor‐alpha
Paper: The gut microbiota‐aromatic hydrocarbon receptor (AhR) axis mediates the anticolitic effect of polyphenol‐rich extracts from Sanghuangporus
. Shi Zhong, et al. Imeta. 2024 Apr;3(2). PMC11170970, F6
Pathway figure: SH alleviates DSS‐induced colitis via the “SH‐gut microbiota‐5HIAA‐AhR axis
